Relations of Homo sapiens ATP5F1A in Recon X, through Pathway Commons
The pairs below are inferred automatically from reactions and complexes. Any citations are for those, not for the pair itself.

ATP5F1A catalyses a step that follows the step catalysed by AK2 [PMID 195572, 8843353, 9434148, 11485571, 11959398, 12110673 and 1 more]; AK3 [PMID 11485571, 11959398, 12110673, 15528193]; NME4 [PMID 9098850, 9099850, 11959398, 12110673, 15528193].
ATP5F1A catalyses a step that precedes the step catalysed by NME4 [PMID 9098850, 9099850, 11959398, 12110673, 15528193].
ATP5F1A controls consumption of ADP [PMID 11959398, 12110673, 15528193]; hydrogenphosphate [PMID 11959398, 12110673, 15528193].
ATP5F1A controls production of ATP(4-) [PMID 11959398, 12110673, 15528193].
ATP5F1A is in a complex with ATP5F1B [PMID 12110673, 14681455, 25938092, 26297831]; ATP5F1C [PMID 12110673, 14681455, 25938092, 26297831]; ATP5F1D [PMID 12110673, 14681455, 25938092, 26297831]; ATP5F1E [PMID 12110673, 14681455, 25938092, 26297831]; ATP5MC1 [PMID 12110673, 14681455, 25938092, 26297831]; ATP5ME [PMID 12110673, 14681455, 25938092, 26297831]; ATP5MF [PMID 12110673, 14681455, 25938092, 26297831]; ATP5MG [PMID 12110673, 14681455, 25938092, 26297831]; ATP5PB [PMID 12110673, 14681455, 25938092, 26297831]; ATP5PD [PMID 12110673, 14681455, 25938092, 26297831]; ATP5PF [PMID 12110673, 14681455, 25938092, 26297831]; NSF.